Hsf1: innate immunity interactions
Curated in InnateDB. Organism: Mus musculus.

Hsf1 interacts with Csf3 (transcriptional regulation; Csf3 dna). electrophoretic mobility supershift assay, macrophage, ascites, PMID 21455770
Hsf1 interacts with Hspa1a (physical association; Hspa1a dna). chromatin immunoprecipitation assay, neuron, hippocampus, PMID 24849358; chromatin immunoprecipitation assay, neuroblast, neuroblastoma cell line, PMID 24041570
Hsf1 interacts with Ttr (physical association; Ttr dna). chromatin immunoprecipitation assay, neuron, hippocampus, PMID 24849358